Trioxilin B3 (cpd10508) in ModelSEED biochemistry

formula C20H33O5, charge -1, mass 353.0; SMILES CCCCC/C=C\C[C@@H](O)[C@H](O)C(O)/C=C\C/C=C\CCCC(=O)[O-]; InChIKey GOHNIXDAQODZKP-OZPSOFALSA-M

Synonyms: (10,11S,12R)-trihydroxy-(5Z,8Z,14Z)-eicosatrienoate; (10,11S,12R)-trihydroxy-(5Z,8Z,14Z)-icosatrienoate(1-); (5Z,8Z,11S,12R,14Z)-10,11,12-trihydroxyicosa-5,8,14-trienoate; (5Z,8Z,14Z)-(11S,12R)-10,11,12-Trihydroxyeicosa-5,8,14-trienoic acid; (5Z,8Z,14Z)-(11S,12R)-10,11,12-Trihydroxyicosa-5,8,14-trienoic acid; trioxilin B3 anion

KEGG C14811; ChEBI 78099

Formed in:
- H2O + Hepoxilin B3 <=> Trioxilin B3 (rxn04843, EC 3.3.2.-)
- H2O + 10-hydroxy-(11S,12S)-epoxy- (5Z,8Z,14Z)-eicosatrienoate <=> Trioxilin B3 (rxn53038)